Tricarboxylic acid cycle in Aliivibrio fischeri (strain ATCC 700601 / ES114) (Vibrio fischeri)

Class: Carbohydrate metabolism

Sub-pathway: succinate from succinyl-CoA (ligase route)
Step 1 of 1: Succinate--CoA ligase [ADP-forming] subunit beta, gene sucC (VF_0825), UniProt Q5E6M6, EC 6.2.1.5
  succinyl-CoA + ADP + phosphate => succinate + ATP + CoA [RHEA:17661]
  succinyl-CoA + GDP + phosphate => GTP + succinate + CoA [RHEA:22120]
  Cofactors: Mg(2+)
  Evidence for the pathway: by sequence model
